MNXR164166: albendazole monooxygenase (sufoxide-forming)

Reaction: albendazole S-oxide + an oxidized flavin + H2O = albendazole + a reduced flavin + O2
Not balanced or not checked.
Compounds:
- albendazole S-oxide (MNXM1103355; chebi:16959), C12H15N3O3S, charge 0, SMILES CCCS(=O)C1=CC=C2NC(NC(=O)OC)=NC2=C1
- an oxidized flavin (MNXM729100; chebi:60531), C12H8N4O2*, charge -1, SMILES [*]N1C2=CC(C)=C(C)C=C2N=C2C(=O)[N-]C(=O)N=C21
- H2O (WATER; mnx:WATER), H2O, charge 0, SMILES [H]O[H]
- albendazole (MNXM3531; chebi:16664), C12H15N3O2S, charge 0, SMILES CCCSC1=CC=C2NC(NC(=O)OC)=NC2=C1
- a reduced flavin (MNXM728238; chebi:62787), C12H11N4O2*, charge 0, SMILES [*]N1C2=CC(C)=C(C)C=C2NC2=C1NC(=O)NC2=O
- O2 (MNXM735438; chebi:15379), O2, charge 0, SMILES O=O
EC numbers: 1.14.14.73 (albendazole monooxygenase (sufoxide-forming))

The same reaction in each source database:
- MetaCyc RXN-19041: albendazole + dioxygen + a reduced [NADPH-hemoprotein reductase] => albendazole S-oxide + H2O + an oxidized [NADPH-hemoprotein reductase]
